# Kir5.1
Class: voltage-gated ion channel
Family: Inwardly rectifying potassium channels (KIR)
Genes: human KCNJ16; mouse Kcnj16; rat Kcnj16

Ligands:
Ba2+ (channel blocker, antagonist; rat; Kir5.1 expressed with PSD-95; PMID 11988170)
Cs+ (channel blocker, antagonist; rat; PMID 7874445)